EC 1.4.1.3: glutamate dehydrogenase [NAD(P)+] (BRENDA) (part 4 of 11)

Inhibitors (-):
- GDH2 is resistant to GTP inhibition; Homo sapiens [Kanavouras 2007]
- complex inhibition pattern for ATP, GTP, NaCl, KCl, sodium acetate, NaI, and potassium nitrate of forward and reverse reaction at 5°C and 37°C; Bos taurus, Urocitellus richardsonii [Thatcher 2001]
- no inhibition or activation in the presence of ADP, GTP and leucine; Saccharolobus solfataricus [Ahn 2000]
- 17beta-estradiol; Homo sapiens [Spanaki 2017]
- 2-Azido-NAD+ (0.1 mM, 60% inhibition after 3 min of photolabeling); Bos taurus [Kim 1990]
- 2-oxobutyrate; Bos taurus [Rife 1980]
- 2-oxoglutarate; Bos taurus, Bacteroides fragilis, Xenopus laevis [Smith 1975, Rife 1980, Yamamoto 1987a, Lee 1974]
- 2-oxovalerate; Bos taurus [Rife 1980]
- 4-iodoacetamidosalicylic acid; Bos taurus [Piszkiewicz 1971]
- 5-Bromofuroate; Bos taurus [Smith 1975]
- 5-Chlorofuroate; Bos taurus [Smith 1975]
- 5-Nitrofuroate; Bos taurus [Smith 1975]
- 8-azidoguanosine 5'-triphosphate (used for affinity photolabeling, 0.1 mM, 95% inhibition); Bos taurus [Shoemaker 1993]
- ADP; Bos taurus [Di Prisco 1974, Hornby 1984]
- ADP (above pH 7.0: allosteric activation, pH 6.0-7.0: strong inhibition); Bos taurus [Di Prisco 1975]
- alanine (weak inhibition at pH 8.5, strong inhibition at pH 10.0); Azospirillum brasilense [Maulik 1986]
- AlCl3 (increase in sensitivity to aluminium as pH decreases, inhibitory effect is predominant below pH 7.0, no effect above pH 8.5. Completely inactivated enzyme contains 2 mol of aluminum per mol of subunit. Citrate, NaF, N-(2-hydroxyethyl) ethylenediaminetriacetic acid or EDTA efficiently protects against inactivation. Citrate and NaF release aluminum from the completely inactivated aluminum-enzyme complex and fully recover enzyme activity. Binding of aluminum induces a decrease in alpha helices and beta sheets and an increase in random coil); Homo sapiens [Yang 2003]
- alpha-Ketoglutarate oxime; Bos taurus [Smith 1975]
- alpha-Monofluoroglutarate; Bos taurus [Smith 1975]
- alpha-Tetrazole; Bos taurus [Smith 1975]
- Aminooxyacetate (5 mM, weak inhibition of isozymes 1-3); Chlamydomonas reinhardtii [Moyano 1992]
- AMP (inhibits only NADPH-linked activity); Cereibacter sphaeroides [Engelhardt 1978]
- ATP; Cereibacter sphaeroides, Bos taurus [Engelhardt 1978, Rajas 1993]
- ATP (0.01-0.1 mM); Bos taurus [Kim 2003]
- ATP (1 mM, 65% inhibition of NADH reaction due to chelating properties of ATP); Lemna minor [Ehmke 1976]
- ATP (membrane-bound enzyme form, inhibition of microtubule-binding activity); Sus scrofa [Rajas 1993]
- ATP (strong inhibition); Dictyostelium discoideum [Langridge 1977]
- ATP (strong inhibition at 37°C, no inhibition at 5°C); Bos taurus, Urocitellus richardsonii [Thatcher 2001]
- ATP (wild-type: inhibition at 0.1 mM and between 0.5-1.0 mM and above, activation at 1 mM, H454Y and S448P mutant enzyme: activation between 0.1-1 mM, inhibition above, R463A mutant enzyme: progressive inhibition between 0.01 and 10 mM); Homo sapiens [Fang 2002]
- cardiolipin; Bos taurus [Nemat-Gorgani 1977]
- Chloroquine (potent inhibitor of isozymes GDH1 and GDH2 at a dose-dependent manner, the inhibitory effect of chloroquine on GDH2 is abolished by the presence of ADP and L-leucine, whereas GTP does not change the sensitivity to chloroquine inhibition, shows a non-competitive inhibition against 2-oxoglutarate and an uncompetitive inhibition against NADH); Homo sapiens [Choi 2007a]
- citrate (10 mM, 60% inhibition of oxidative deamination); Bacillus subtilis [Kimura 1977]
- corticosterone; Homo sapiens [Spanaki 2017]
- D-glutamate (10 mM, 57% inhibition of NADP+-linked activity, 30% inhibition of NADPH-linked activity); Bacteroides fragilis [Yamamoto 1987a]
- D-glutamate (2 mM, 11% inhibition, 6 mM, 34% inhibition); Saccharolobus solfataricus [Schinkinger 1991]
- dehydroepiandrosterone; Homo sapiens [Spanaki 2017]
- dehydrotestosterone; Homo sapiens [Spanaki 2017]
- diethylstilbestrol; Homo sapiens [Fang 2002, Spanaki 2017]
- Ditetrazole; Bos taurus [Smith 1975]
- EDTA (5 mM, 80-90% inhibition of isozymes 1-3); Chlamydomonas reinhardtii [Moyano 1992]
- EDTA (complete loss of NADH and NAD+ activities, NADPH activity unaffected); Lemna minor [Ehmke 1976]
- estriol; Homo sapiens [Spanaki 2017]
- fumarate; Bos taurus, Cereibacter sphaeroides [Smith 1975, Engelhardt 1978]
- gamma-Tetrazole; Bos taurus [Smith 1975]
- GDP (strong allosteric inhibitor of GDH1 leading to a 90% reduction of activity. Addition of increasing concentrations of pyridoxamine 5'-phosphate-form of the mitochondrial branched chain aminotransferase (PMP-BCATm) leads to an increasing protection from GDP inhibition); Rattus norvegicus [Islam 2010]
- glutamate; Bos taurus, Bacteroides fragilis [Smith 1975, Yamamoto 1987a]
- glutamate (weak inhibition at pH 8.5, strong inhibition at pH 10.0); Azospirillum brasilense [Maulik 1986]
- Glutarate; Bos taurus [Smith 1975]
- Glutarate (shows no affinity for N6-linked NAD+ but is biospecifically adsorbed to S6-linked NAD+ derivatives in the presence of its soluble kinetic-based enzyme capture ligand glutarate); Bos taurus [Forde 2005]
- Glyoxal; Bos taurus [Smith 1975]
- Glyoxal (67% inhibition at 1 mM); Rattus norvegicus [Hamelin 2007]
- GTP; Bos taurus, Thunnus thynnus, Rattus norvegicus, Homo sapiens, Mus musculus, Thermus thermophilus [Di Prisco 1974, Veronese 1976, McCarthy 1985, Kim 1990, Rajas 1993, Thatcher 2001, Choi 2008, Choi 2007b, Islam 2010, Kanavouras 2009, Treberg 2010, Pajecka 2014, Tomita 2019]
- GTP (0.06 mM, 95% inhibition); Bos taurus [Shoemaker 1993]
- GTP (1 mM, 42% inhibition due to chelating properties of GTP); Lemna minor [Ehmke 1976]
- GTP (8.23% activity in the presence of 0.01 mM ATP); Rattus norvegicus [Hamelin 2007]
- GTP (GTP inhibition is attenuated to some extent by the proteolysis with TLCK-treated chymotrypsin); Bos taurus [Carrigan 2008]
- GTP (IC50 for wild-type GLUD1: 0.0122 mM, IC50 for mutant enzyme R443S: 0.0162 mM, IC50 for mutant enzyme M415L: 0.0147 mM, IC50 for mutant enzyme M370L: 0.0113 mM, IC50 for mutant enzyme S331T: 0.0108 mM); Homo sapiens [Zaganas 2002b]
- GTP (allosteric regulation, low inhibition of the deamination reaction and strong inhibition of the amination reaction); Haemonchus contortus, Teladorsagia circumcincta [Umair 2012]
- GTP (efective inhibitor: activity below 10% of its full activity; GDH2 is resistent to GTP inhibition); Homo sapiens [Zaganas 2009]
- GTP (inhibition at pH 9.0, activation in presence of electrolytes at pH 6.0); Bos taurus [Di Prisco 1975]
- GTP (inhibition of wild-type enzyme and mutant enzymes r470H and N498S. No inhibition of mutant enzyme G456A. IC50 of wild-type enzyme is 0.00019 mM, IC50 of mutant enzyme G456A is 0.0028 mM, IC50 of mutant enzyme R470G is 0.00017 mM, IC50 of mutant enzyme N498S is 0.0002 mM); Homo sapiens [Zaganas 2002a]
- GTP (inhibits isozyme GDH1); Homo sapiens [Kanavouras 2007]
- GTP (inhibits wild-type enzyme and mutant enzyme E279G); Homo sapiens [Yoon 2002b]
- GTP (little inhibition of H454Y mutant enzyme); Homo sapiens [Fang 2002]
- GTP (membrane-bound liver enzyme, complete inhibition); Sus scrofa [Rajas 1993]
- GTP (potent inhibitor. IC50 for wild-type enzyme is 0.00019 mM, IC50 for mutant enzyme G456A is 0.0028 mM. ADP renders the GLUD1-derived enzyme less sensitive to GTP inhibition; totally insensitive to, it becomes amenable to GTP inhibition in presence of ADP); Homo sapiens [Plaitakis 2003]
- GTP (strong inhibition at 37°C, weak inhibition at 5°C); Urocitellus richardsonii [Thatcher 2001]
- histidine (weak inhibition at pH 8.5, strong inhibition at pH 10.0); Azospirillum brasilense [Maulik 1986]
- imidodiacetic acid; Bos taurus [Smith 1975]
- isophthalate; Bos taurus, Thunnus thynnus [Smith 1975]
- isophthalate (competitive vs. glutamate); Thunnus thynnus [Veronese 1976]
- KCN (50 mM, strong inhibition of isozymes 1-3); Chlamydomonas reinhardtii [Moyano 1992]
- L-aspartate (inhibition of NADPH linked reaction, activation of NAD(H) linked reaction); Cereibacter sphaeroides [Engelhardt 1978]
- L-glutamate; Bos taurus [Rife 1980]
- lysine (weak inhibition at pH 8.5, strong inhibition at pH 10.0); Azospirillum brasilense [Maulik 1986]
- m-bromobenzoate; Bos taurus [Smith 1975]
- m-chlorobenzoate; Bos taurus [Smith 1975]
- m-iodobenzoate; Bos taurus [Smith 1975]
- m-Nitrobenzoate; Bos taurus [Smith 1975]
- malate (5 mM, complete inhibition of NADH-linked activity); Cereibacter sphaeroides [Engelhardt 1978]
- Methylacetimidate (100 mM, moderate inhibition of isozymes 1-3); Chlamydomonas reinhardtii [Moyano 1992]
- methylglyoxal (with 1 mM methylglyoxal, GDH activity significantly decreases at 30 min of incubation, and markedly drops by 37% within 5 h compared to control); Rattus norvegicus [Hamelin 2007]
- Mg2+ (at 1.0-2.0 mM; at 1.0-2.0 mM); Homo sapiens [Plaitakis 2017]
- N-(N'-acetyl-4-sulfamoylphenyl)maleimide; Bos taurus [Piszkiewicz 1971]
- NaCl; Bos taurus [Thatcher 2001]
- NaCl (100 mM, 50% inhibition of NADH and NAD+ dependent reactions); Bacteroides fragilis [Yamamoto 1987a]
- NAD+; Xenopus laevis [Lee 1974]
- NAD+ (incubation with 0.1 mM for 60 min inhibits hGDH1 and hGDH2 by 75% and 70%, respectively, incubations for longer time periods up to 3 h, does not further increase the inhibition of hGDH isoenzymes, ADP-ribosylated hDGH isozymes are reactivated by Mg2+-dependent mitochondrial ADP-ribosylcysteine hydrolase); Homo sapiens [Choi 2005]
- NADH (allosteric enzyme regulation); Thermus thermophilus [Tomita 2019]
- NADH (high concentration); Xenopus laevis [Lee 1974]
- NADP+; Bos taurus [Rife 1980]
- NADPH; Bos taurus [Rife 1980]
- NH4+; Bos taurus [Rife 1980]
- NH4Cl; Xenopus laevis [Lee 1974]
- Ni2+ (1 mM, moderate inhibition of isozymes 1-3); Chlamydomonas reinhardtii [Moyano 1992]
- norvaline; Bos taurus [Rife 1980]
- o-phenanthroline (5 mM, strong inhibition of isozymes 1-3); Chlamydomonas reinhardtii [Moyano 1992]
- o-phthalaldehyde (0.1 mM, 98% inhibition after 5 min at 60°C, competitive vs. 2-oxoglutarate and NADH); Saccharolobus solfataricus [Ahn 2000]
- oxaloacetate (5 mM, 20-25% inhibition of NADH- and NAD+-dependent activities); Bacteroides fragilis [Yamamoto 1987a]
- oxaloacetate (5 mM, 79% inhibition of oxidative deamination); Bacillus subtilis [Kimura 1977]
- oxalylglycine (competitive vs. 2-oxoglutarate, uncompetitive vs. NADPH, noncompetitive vs. NH4+); Bos taurus [Rife 1980]
- Oxydiglycolic acid; Bos taurus [Smith 1975]
- p-chloromercuribenzoic acid (progressive decrease in enzyme activity of both isoenzymes, inhibition is not affected by addition of GTP or ADP); Homo sapiens [Yang 2005]
- p-hydroxymercuribenzoate (5 mM, moderate inhibition of isozymes 1-3); Chlamydomonas reinhardtii [Moyano 1992]
- palmitoyl-CoA; Homo sapiens [Fang 2002]
- palmitoyl-CoA (concentration-dependent inhibition, GDH1 is less sensitive to palmitoyl-CoA inhibition than GDH2); Homo sapiens [Choi 2007b]
- Phenylglyoxal (4 mM, 75% inhibition, uncompetitive vs. 2-oxoglutarate, noncompetitive vs. NADH); Saccharolobus solfataricus [Ahn 2000]
- phosphate (pH 8.0-9.0: activation, pH 6.0-7.6: almost complete inhibition with 400 mM); Bos taurus [Di Prisco 1975]
- phosphatidylserine (assumed to be a simple non-competitive inhibition); Bos taurus [Nemat-Gorgani 1977]
- phosphoenolpyruvate; Cereibacter sphaeroides [Engelhardt 1978]
- pregnenolone; Homo sapiens [Spanaki 2017]
- progesterone; Homo sapiens [Spanaki 2017]
- pyridoxal (NADH and NADPH protect from inactivation); Bos taurus [Piszkiewicz 1971]
- pyridoxal 5'-phosphate (0.11 mM, approx. 30% inactivation after 10 min, 0.78 mM, 80% inactivation, inactivation is completely reversed by dialysis); Thunnus thynnus [Veronese 1976]
- pyridoxal 5'-phosphate (2 mM, complete loss of activity); Saccharolobus solfataricus [Schinkinger 1991]
- pyridoxal 5'-phosphate (5 mM, 100% inhibition); Chlamydomonas reinhardtii [Moyano 1992]
- pyridoxal 5'-phosphate (NAD+ and NADP+ protect from inactivation in the presence of sodium glutarate); dogfish [Electricwala 1979]
- Sodium acetate (at 5°C only); Urocitellus richardsonii [Thatcher 2001]
- sodium dodecylsulfate (time-dependent irreversible inhibition, 0.2 mM, 37% inhibition, 0.15 mM, 50% inhibition after 30 min, in the presence of 2-oxoglutarate after 370 min); Bos taurus [Nemat-Gorgani 1977]
- succinate (5 mM, complete inhibition of NADH-linked activity); Cereibacter sphaeroides [Engelhardt 1978]
- sulfite (uncompetitive); Rattus norvegicus [Zhang 2004]
- the isozyme hGDH2 is resistant against GTP inhibition; Homo sapiens [Dimovasili 2021]
- Thiodiglycolic acid; Bos taurus [Smith 1975]
- Zn2+ (1 mM, strong inhibition of isozymes 1-3); Chlamydomonas reinhardtii [Moyano 1992]

Ki:
- 0.000013 mM for palmitoyl-CoA (inhibition of recombinant S448P mutant enzyme); Homo sapiens [Fang 2002]
- 0.000015 mM for palmitoyl-CoA (inhibition of recombinant H454Y mutant enzyme); Homo sapiens [Fang 2002]
- 0.00003 mM for palmitoyl-CoA (inhibition of recombinant wild-type enzyme); Homo sapiens [Fang 2002]
- 0.000042 mM for GTP (inhibition of recombinant wild-type enzyme); Homo sapiens [Fang 2002]
- 0.00005 mM for GTP (GTP alone); Rattus norvegicus [Islam 2010]
- 0.0002 mM for palmitoyl-CoA (inhibition of recombinant R463A mutant enzyme); Homo sapiens [Fang 2002]
- 0.00022 mM for GTP (inhibition of recombinant R463A mutant enzyme); Homo sapiens [Fang 2002]
- 0.00036 mM for diethylstilbestrol (inhibition of recombinant H454Y mutant enzyme); Homo sapiens [Fang 2002]
- 0.0006 mM for GTP; Bos taurus [Shoemaker 1993]
- 0.00074 mM for diethylstilbestrol (inhibition of recombinant S448P mutant enzyme); Homo sapiens [Fang 2002]
- 0.0009-0.061 mM for phosphatidylserine; Bos taurus [Nemat-Gorgani 1977]
- 0.00156 mM for GTP (molar ratio pyridoxamine 5'-phosphate-form of the mitochondrial branched chain aminotransferase (PMP-BCATm)/GDH1: 1); Rattus norvegicus [Islam 2010]
- 0.0017 mM for diethylstilbestrol (inhibition of recombinant wild-type enzyme); Homo sapiens [Fang 2002]
- 0.0031 mM for GTP (inhibition of recombinant S448P mutant enzyme); Homo sapiens [Fang 2002]
- 0.00312 mM for GTP (molar ratio pyridoxamine 5'-phosphate-form of the mitochondrial branched chain aminotransferase (PMP-BCATm)/GDH1: 2); Rattus norvegicus [Islam 2010]
- 0.005 mM for 8-azidoguanosine 5'-triphosphate; Bos taurus [Shoemaker 1993]
- 0.0051 mM for diethylstilbestrol (inhibition of recombinant R463A mutant enzyme); Homo sapiens [Fang 2002]
- 0.00795 mM for GTP (molar ratio pyridoxamine 5'-phosphate-form of the mitochondrial branched chain aminotransferase (PMP-BCATm)/GDH1: 6); Rattus norvegicus [Islam 2010]
- 0.00806 mM for GTP (molar ratio pyridoxamine 5'-phosphate-form of the mitochondrial branched chain aminotransferase (PMP-BCATm)/GDH1: 4); Rattus norvegicus [Islam 2010]
- 0.011 mM for NADH (liver enzyme); Xenopus laevis [Lee 1974]
- 0.016 mM for NADH (kidney enzyme); Xenopus laevis [Lee 1974]
- 0.028 mM for NADPH; Bos taurus [Rife 1980]
- 0.03 mM for o-phthalaldehyde (vs. 2-oxoglutarate); Saccharolobus solfataricus [Ahn 2000]
- 0.07 mM for Glutarate (at pH 8.5); Bos taurus [Forde 2005]
- 0.09 mM for Glutarate (at pH 7.4); Bos taurus [Forde 2005]
- 0.1 mM for o-phthalaldehyde (vs. NADH); Saccharolobus solfataricus [Ahn 2000]
- 0.21 mM for GTP (inhibition of recombinant H454Y mutant enzyme); Homo sapiens [Fang 2002]
- 0.24 mM for NADP+; Bos taurus [Rife 1980]
- 0.28 mM for isophthalate; Thunnus thynnus [Veronese 1976]
- 0.3 mM for NAD+ (kidney enzyme); Xenopus laevis [Lee 1974]
- 0.315 mM for 2-oxoglutarate; Bos taurus [Rife 1980]
- 0.36 mM for oxalylglycine (vs. 2-oxoglutarate); Bos taurus [Rife 1980]
- 0.54 mM for oxalylglycine (vs. NADPH); Bos taurus [Rife 1980]
- 0.76 mM for ATP (inhibition of microtubules to membrane-bound liver enzyme); Sus scrofa [Rajas 1993]
- 0.9 mM for oxalylglycine (vs. NH4+); Bos taurus [Rife 1980]
- 1.1 mM for glutamate (at pH 10.0); Azospirillum brasilense [Maulik 1986]
- 2.6 mM for 2-oxoglutarate (liver enzyme); Xenopus laevis [Lee 1974]
- 2.9 mM for NH4+; Bos taurus [Rife 1980]
- 23.2 mM for alanine (at pH 8.5); Azospirillum brasilense [Maulik 1986]
- 24.4 mM for 2-oxovalerate; Bos taurus [Rife 1980]
- 3.7 mM for lysine (at pH 10.0); Azospirillum brasilense [Maulik 1986]
- 31 mM for 2-oxobutyrate; Bos taurus [Rife 1980]
- 4 mM for ADP; Bos taurus [Hornby 1984]
- 4.1 mM for glutamate (at pH 8.5); Azospirillum brasilense [Maulik 1986]
- 46 mM for NH4Cl (liver enzyme); Xenopus laevis [Lee 1974]
- 5 mM for 2-oxoglutarate (kidney enzyme); Xenopus laevis [Lee 1974]
- 5 mM for Phenylglyoxal (vs. 2-oxoglutarate); Saccharolobus solfataricus [Ahn 2000]
- 6 mM for Phenylglyoxal (vs. NADH); Saccharolobus solfataricus [Ahn 2000]
- 6.1 mM for histidine (at pH 10.0); Azospirillum brasilense [Maulik 1986]
- 6.2 mM for alanine (at pH 10.0); Azospirillum brasilense [Maulik 1986]
- 6.3 mM for L-glutamate; Bos taurus [Rife 1980]
- 60 mM for 2-oxoglutarate (substrate inhibition vs. NADPH); Bos taurus [Rife 1980]
- 69 mM for NH4Cl (kidney enzyme); Xenopus laevis [Lee 1974]
- 70 mM for 2-oxoglutarate (substrate inhibition vs. NH4+); Bos taurus [Rife 1980]
- 70 mM for NaCl; Bacteroides fragilis [Yamamoto 1987a]
- 78 mM for norvaline; Bos taurus [Rife 1980]
- 80 mM for L-glutamate (reductive amination with NADPH, not with NADH is inhibited); Bacteroides fragilis [Yamamoto 1987a]
- 9.3 mM for lysine (at pH 8.5); Azospirillum brasilense [Maulik 1986]

IC50:
- 0.00017 mM for GTP (inhibition of wild-type enzyme and mutant enzymes r470H and N498S. No inhibition of mutant enzyme G456A. IC50 of mutant enzyme R470G is 0.00017 mM, IC50 of mutant enzyme N49); Homo sapiens [Zaganas 2002a]
- 0.00019 mM for GTP (inhibition of wild-type enzyme and mutant enzymes r470H and N498S. No inhibition of mutant enzyme G456A. IC50 of wild-type enzyme is 0.00019 mM); Homo sapiens [Zaganas 2002a]
- 0.00019 mM for GTP (potent inhibitor. IC50 for wild-type enzyme is 0.00019 mM); Homo sapiens [Plaitakis 2003]
- 0.00031 mM for GTP (in the absence of other modulators, pH 8.0); Homo sapiens [Zaganas 2009]
- 0.001 mM for corticosterone (pH 8.0, temperature not specified in the publication); Homo sapiens [Spanaki 2017]
- 0.001 mM for diethylstilbestrol (presence of 0.1 M ADP, pH 8.0, temperature not specified in the publication); Homo sapiens [Spanaki 2017]
- 0.001 mM for GTP (isozyme GDH1); Homo sapiens [Choi 2008]
- 0.0015 mM for 17beta-estradiol (pH 8.0, temperature not specified in the publication); Homo sapiens [Spanaki 2017]
- 0.00161 mM for GTP (in the presence of 0.1 mM ADP, pH 8.0); Homo sapiens [Zaganas 2009]
- 0.00167 mM for diethylstilbestrol (pH 8.0, temperature not specified in the publication); Homo sapiens [Spanaki 2017]
- 0.0021 mM for corticosterone (pH 8.0, temperature not specified in the publication); Homo sapiens [Spanaki 2017]
- 0.0025 mM for corticosterone (presence of 0.1 M ADP, pH 8.0, temperature not specified in the publication); Homo sapiens [Spanaki 2017]
- 0.0028 mM for GTP (IC50 for mutant enzyme G456A is 0.0028 mM. ADP renders the GLUD1-derived enzyme less sensitive to GTP inhibition); Homo sapiens [Plaitakis 2003]
- 0.0028 mM for GTP (IC50 of mutant enzyme G456A is 0.0028 mM); Homo sapiens [Zaganas 2002a]
- 0.0032 mM for corticosterone (presence of 0.1 M ADP, pH 8.0, temperature not specified in the publication); Homo sapiens [Spanaki 2017]
- 0.0071 mM for diethylstilbestrol (presence of 0.1 M ADP, pH 8.0, temperature not specified in the publication); Homo sapiens [Spanaki 2017]
- 0.0072 mM for dehydroepiandrosterone (pH 8.0, temperature not specified in the publication); Homo sapiens [Spanaki 2017]
- 0.008 mM for diethylstilbestrol (pH 8.0, temperature not specified in the publication); Homo sapiens [Spanaki 2017]
- 0.0106 mM for GTP (C-terminally FLAG-tagged recombinant protein, pH 8.0, 23°C); Mus musculus [Pajecka 2014]
- 0.0108 mM for GTP (IC50 for mutant enzyme S331T: 0.0108 mM); Homo sapiens [Zaganas 2002b]
- 0.0113 mM for estriol (pH 8.0, temperature not specified in the publication); Homo sapiens [Spanaki 2017]
- 0.0113 mM for GTP (IC50 for mutant enzyme M370L: 0.0113 mM); Homo sapiens [Zaganas 2002b]
- 0.0117 mM for pregnenolone (pH 8.0, temperature not specified in the publication); Homo sapiens [Spanaki 2017]
- 0.0122 mM for GTP (IC50 for wild-type GLUD1: 0.0122 mM); Homo sapiens [Zaganas 2002b]
- 0.0123 mM for progesterone (pH 8.0, temperature not specified in the publication); Homo sapiens [Spanaki 2017]
- 0.0147 mM for GTP (IC50 for mutant enzyme M415L: 0.0147 mM); Homo sapiens [Zaganas 2002b]
- 0.0151 mM for 17beta-estradiol (presence of 0.1 M ADP, pH 8.0, temperature not specified in the publication); Homo sapiens [Spanaki 2017]
- 0.0162 mM for GTP (IC50 for mutant enzyme R443S: 0.0162 mM); Homo sapiens [Zaganas 2002b]
- 0.0185 mM for GTP (in the presence of 1 mM ADP, pH 8.0); Homo sapiens [Zaganas 2009]
- 0.0196 mM for GTP (His-tagged recombinant protein, pH 8.0, 23°C); Homo sapiens [Pajecka 2014]
- 0.0212 mM for GTP (wild-type, pH 8.0, 23°C); Homo sapiens [Pajecka 2014]
- 0.0239 mM for GTP (in the presence of 0.1 mM ADP, pH 8.0); Homo sapiens [Zaganas 2009]
- 0.0245 mM for GTP (wild-type, pH 8.0, 23°C); Mus musculus [Pajecka 2014]
- 0.0269 mM for 17beta-estradiol (pH 8.0, temperature not specified in the publication); Homo sapiens [Spanaki 2017]
- 0.0271 mM for GTP (N-terminally FLAG-tagged recombinant protein, pH 8.0, 23°C); Mus musculus [Pajecka 2014]
- 0.0294 mM for dehydroepiandrosterone (presence of 0.1 M ADP, pH 8.0, temperature not specified in the publication); Homo sapiens [Spanaki 2017]
- 0.0494 mM for dehydrotestosterone (pH 8.0, temperature not specified in the publication); Homo sapiens [Spanaki 2017]
- 0.05 mM for Chloroquine (GDH1); Homo sapiens [Choi 2007a]
- 0.0541 mM for pregnenolone (presence of 0.1 M ADP, pH 8.0, temperature not specified in the publication); Homo sapiens [Spanaki 2017]
- 0.0589 mM for progesterone (presence of 0.1 M ADP, pH 8.0, temperature not specified in the publication); Homo sapiens [Spanaki 2017]
- 0.0692 mM for 17beta-estradiol (presence of 0.1 M ADP, pH 8.0, temperature not specified in the publication); Homo sapiens [Spanaki 2017]
- 0.07 mM for GTP (isozyme GDH2); Homo sapiens [Choi 2008]
- 0.0785 mM for GTP (in the absence of other modulators, pH 8.0); Homo sapiens [Zaganas 2009]
- 0.0915 mM for dehydrotestosterone (presence of 0.1 M ADP, pH 8.0, temperature not specified in the publication); Homo sapiens [Spanaki 2017]
- 0.104 mM for pregnenolone (pH 8.0, temperature not specified in the publication); Homo sapiens [Spanaki 2017]
- 0.119 mM for progesterone (pH 8.0, temperature not specified in the publication); Homo sapiens [Spanaki 2017]
- 0.14 mM for Chloroquine (GDH2); Homo sapiens [Choi 2007a]
- 0.145 mM for estriol (pH 8.0, temperature not specified in the publication); Homo sapiens [Spanaki 2017]
- 0.1668 mM for GTP (in the presence of 1 mM ADP, pH 8.0); Homo sapiens [Zaganas 2009]
- 0.186 mM for GTP (mutant S448P, pH 8.0, 25°C); Homo sapiens [Kanavouras 2009]
- 0.189 mM for estriol (presence of 0.1 M ADP, pH 8.0, temperature not specified in the publication); Homo sapiens [Spanaki 2017]
- 0.216 mM for dehydroepiandrosterone (pH 8.0, temperature not specified in the publication); Homo sapiens [Spanaki 2017]
- 0.227 mM for GTP (mutant Q441R, pH 8.0, 25°C); Homo sapiens [Kanavouras 2009]
- 0.242 mM for GTP (wild-type, pH 8.0, 23°C); Homo sapiens [Pajecka 2014]
- 0.25 mM for GTP (His-tagged recombinant protein, pH 8.0, 23°C); Homo sapiens [Pajecka 2014]
- 0.2627 mM for GTP (wild-type, pH 8.0, 25°C); Homo sapiens [Kanavouras 2009]
- 0.287 mM for pregnenolone (presence of 0.1 M ADP, pH 8.0, temperature not specified in the publication); Homo sapiens [Spanaki 2017]
- 0.31 mM for GTP (GDH1, in the absence of ADP, in 50 mM triethanolamine pH 8.0 buffer); Homo sapiens [Kanavouras 2007]
- 0.316 mM for estriol (presence of 0.1 M ADP, pH 8.0, temperature not specified in the publication); Homo sapiens [Spanaki 2017]
- 0.317 mM for GTP (mutant S445L, pH 8.0, 25°C); Homo sapiens [Kanavouras 2009]
- 0.396 mM for dehydroepiandrosterone (presence of 0.1 M ADP, pH 8.0, temperature not specified in the publication); Homo sapiens [Spanaki 2017]
- 0.494 mM for dehydrotestosterone (pH 8.0, temperature not specified in the publication); Homo sapiens [Spanaki 2017]
- 0.596 mM for progesterone (presence of 0.1 M ADP, pH 8.0, temperature not specified in the publication); Homo sapiens [Spanaki 2017]
- 0.814 mM for dehydrotestosterone (presence of 0.1 M ADP, pH 8.0, temperature not specified in the publication); Homo sapiens [Spanaki 2017]
- 139.4 mM for GTP (mutant enzyme R443S/G456A, in the absence of ADP, in 50 mM triethanolamine pH 8.0 buffer); Homo sapiens [Kanavouras 2007]
- 166.8 mM for GTP (GDH2, in the presence of 1 mM ADP, in 50 mM triethanolamine pH 8.0 buffer); Homo sapiens [Kanavouras 2007]
- 18.5 mM for GTP (GDH1, in the presence of 1 mM ADP, in 50 mM triethanolamine pH 8.0 buffer); Homo sapiens [Kanavouras 2007]
- 180 mM for GTP (mutant K450E, pH 8.0, 25°C); Homo sapiens [Kanavouras 2009]
- 2.921 mM for GTP (mutant H454Y, pH 8.0, 25°C); Homo sapiens [Kanavouras 2009]
- 622.4 mM for GTP (mutant enzyme R443S/G456A, in the absence of ADP, in 50 mM triethanolamine pH 8.0 buffer); Homo sapiens [Kanavouras 2007]
- 78.5 mM for GTP (GDH2, in the absence of ADP, in 50 mM triethanolamine pH 8.0 buffer in 50 mM TRA pH 8.0 buffer); Homo sapiens [Kanavouras 2007]

References:
[Smith 1975] Smith, E.L.; Austen, B.M.; Blumenthal, K.M.; Nyc, J.F. Glutamate dehydrogenase (1975), The Enzymes, 3rd Ed. (Boyer, P. D. , ed. ), 11, 293-367.
[Di Prisco 1974] Di Prisco, G.; Garofano, F. Purification and some properties of glutamate dehydrogenase from ox liver nuclei (1974), Biochem. Biophys. Res. Commun., 58, 683-689.
[Hornby 1984] Hornby, D.P.; Aitchison, M.J.; Engel, P.C. The kinetic mechanism of ox liver glutamate dehydrogenase in the presence of the allosteric effector ADP. The oxidative deamination of L-glutamate (1984), Biochem. J., 223, 161-168.
[Piszkiewicz 1971] Piszkiewicz, D.; Smith, E.L. Bovine liver glutamate dehydrogenase. Equilibria and kinetics of inactivation by pyridoxal (1971), Biochemistry, 10, 4538-4544.
[Nemat-Gorgani 1977] Nemat-Gorgani, M.; Dodd, G. The interaction of phospholipid membranes and detergents with glutamate dehydrogenase (1977), Eur. J. Biochem., 74, 129-137.
[Di Prisco 1975] Di Prisco, G. Effect of pH and ionic strength on the catalytic and allosteric properties of native and chemically modified ox liver mitochondrial glutamate dehydrogenase (1975), Arch. Biochem. Biophys., 171, 604-612.
[Ehmke 1976] Ehmke, A.; Hartmann, T. Properties of glutamate dehydrogenase from Lemna minor (1976), Phytochemistry, 15, 1611-1617.
[Langridge 1977] Langridge, W.H.R.; Komuniecki, P.; DeToma, F.J. Isolation and regulatory properties of two glutamate dehydrogenases from the cellular slime mold Dictyostelium discoideum (1977), Arch. Biochem. Biophys., 178, 581-587.
[Veronese 1976] Veronese, F.M.; Bevilacqua, R.; Boccu, E.; Brown, D.M. Purification, characteristics and sequence of a peptide containing an essential lysine residue (1976), Biochim. Biophys. Acta, 445, 1-13.
[Engelhardt 1978] Engelhardt, H.; Klemme, J.H. Characterization of an allosteric, nucleotide-unspecific glutamate dehydrogenase from Rhodopseudomonas sphaeroides (1978), FEMS Microbiol. Lett., 3, 287-290.
[Kimura 1977] Kimura, K.; Miyakawa, A.; Imai, T.; Sasakawa, T. Glutamate dehydrogenase from Bacillus subtilis PCI 219. I. Purification and properties (1977), J. Biochem., 81, 467-476.
[Electricwala 1979] Electricwala, A.H.; Dickinson, F.M. Kinetic studies of dogfish liver glutamate dehydrogenase (1979), Biochem. J., 177, 449-459.
[Rife 1980] Rife, J.E.; Cleland, W.W. Kinetic mechanism of glutamate dehydrogenase (1980), Biochemistry, 19, 2321-2328.
[McCarthy 1985] McCarthy, A.D.; Tipton, K.F. Ox glutamate dehydrogenase. Comparison of the kinetic properties of native and proteolysed preparations (1985), Biochem. J., 230, 95-99.
[Maulik 1986] Maulik, P.; Ghosh, S. NADPH/NADH-dependent cold-labile glutamate dehydrogenase in Azospirillum brasilense. Purification and properties (1986), Eur. J. Biochem., 155, 595-602.
[Kim 1990] Kim, H.; Haley, B.E. Synthesis and properties of 2-azido-NAD+. A study of interaction with glutamate dehydrogenase (1990), J. Biol. Chem., 265, 3636-3641.
[Yamamoto 1987a] Yamamoto, I.; Abe, A.; Ishimoto, M. Properties of glutamate dehydrogenase purified from Bacteroides fragilis (1987), J. Biochem., 101, 1391-1397.
[Schinkinger 1991] Schinkinger, M.F.; Redl, B.; Stöffler, G. Purification and properties of an extreme thermostable glutamate dehydrogenase from the archaebacterium Sulfolobus solfataricus (1991), Biochim. Biophys. Acta, 1073, 142-148.
[Moyano 1992] Moyano, E.; Cardenas, J.; Munoz-Blanco, J. Purification and properties of three NAD(P)+ isozymes of L-glutamate dehydrogenase of Chlamydomonas reinhardtii (1992), Biochim. Biophys. Acta, 1119, 63-68.
[Lee 1974] Lee, A.R.; Balinsky, J.B. A kinetic study of glutamate dehydrogenase from xenopus laevis (1974), Int. J. Biochem., 5, 795-805.
[Rajas 1993] Rajas, F.; Rousset, B. A membrane-bound form of glutamate dehydrogenase possesses an ATP-dependent high-affinity microtubule-binding activity (1993), Biochem. J., 295, 447-455.
[Shoemaker 1993] Shoemaker, M.T.; Haley, B.E. Identification of a guanine binding domain peptide of the GTP binding site of glutamate dehydrogenase: Isolation with metal-chelate affinity chromatography (1993), Biochemistry, 32, 1883-1890.
[Ahn 2000] Ahn, J.Y.; Lee, K.S.; Choi, S.Y.; Cho, S.W. Regulatory properties of glutamate dehydrogenase from Sulfolobus solfataricus (2000), Mol. Cells, 10, 25-31.
[Thatcher 2001] Thatcher, B.J.; Storey, K.B. Glutamate dehydrogenase from liver of euthermic and hibernating Richardson's ground squirrels: Evidence for two distinct enzyme forms (2001), Biochem. Cell Biol., 79, 11-19.
[Fang 2002] Fang, J.; Hsu, B.Y.L.; MacMullen, C.M.; Poncz, M.; Smith, T.J.; Stanley, C.A. Expression, purification and characterization of human glutamate dehydrogenase (GDH) allosteric regulatory mutations (2002), Biochem. J., 363, 81-87.
[Yang 2003] Yang, S.J.; Huh, J.W.; Lee, J.E.; Choi, S.Y.; Kim, T.U.; Cho, S.W. Inactivation of human glutamate dehydrogenase by aluminum (2003), Cell. Mol. Life Sci., 60, 2538-2546.
[Kim 2003] Kim, D.W.; Eum, W.S.; Jang, S.H.; Yoon, C.S.; Kim, Y.H.; Choi, S.H.; Choi, H.S.; Kim, S.Y.; Kwon, H.Y.; Kang, J.H.; Kwon, O.s.; Cho, S.w.; Park, J.; Choi, S.Y. Molecular gene cloning, expression, and characterization of bovine brain glutamate dehydrogenase (2003), J. Biochem. Mol. Biol., 36, 545-551.
[Zaganas 2002a] Zaganas, I.; Plaitakis, A. Single amino acid substitution (G456A) in the vicinity of the GTP binding domain of human housekeeping glutamate dehydrogenase markedly attenuates GTP inhibition and abolishes the cooperative behavior of the enzyme (2002), J. Biol. Chem., 277, 26422-26428.
[Yoon 2002b] Yoon, H.Y.; Cho, E.H.; Kwon, H.Y.; Choi, S.Y.; Cho, S.W. Importance of glutamate 279 for the coenzyme binding of human glutamate dehydrogenase (2002), J. Biol. Chem., 277, 41448-41454.
[Zaganas 2002b] Zaganas, I.; Spanaki, C.; Karpusas, M.; Plaitakis, A. Substitution of Ser for Arg-443 in the regulatory domain of human housekeeping (GLUD1) glutamate dehydrogenase virtually abolishes basal activity and markedly alters the activation of the enzyme by ADP and L-leucine (2002), J. Biol. Chem., 277, 46552-46558.
[Zhang 2004] Zhang, X.; Vincent, A.S.; Halliwell, B.; Wong, K.P. A mechanism of sulfite neurotoxicity: direct inhibition of glutamate dehydrogenase (2004), J. Biol. Chem., 279, 43035-43045.
[Plaitakis 2003] Plaitakis, A.; Spanaki, C.; Mastorodemos, V.; Zaganas, I. Study of structure-function relationships in human glutamate dehydrogenases reveals novel molecular mechanisms for the regulation of the nerve tissue-specific (GLUD2) isoenzyme (2003), Neurochem. Int., 43, 401-410.
[Forde 2005] Forde, J.; Oakey, L.; Jennings, L.; Mulcahy, P. Fundamental differences in bioaffinity of amino acid dehydrogenases for N6- and S6-linked immobilized cofactors using kinetic-based enzyme-capture strategies (2005), Anal. Biochem., 338, 102-112.
[Choi 2005] Choi, M.M.; Huh, J.W.; Yang, S.J.; Cho, E.H.; Choi, S.Y.; Cho, S.W. Identification of ADP-ribosylation site in human glutamate dehydrogenase isozymes (2005), FEBS Lett., 579, 4125-4130.
[Yang 2005] Yang, S.J.; Cho, E.H.; Choi, M.M.; Lee, H.J.; Huh, J.W.; Choi, S.Y.; Cho, S.W. Critical role of the cysteine 323 residue in the catalytic activity of human glutamate dehydrogenase isozymes (2005), Mol. Cell, 19, 97-103.
[Choi 2008] Choi, M.M.; Hwang, E.Y.; Kim, E.A.; Huh, J.W.; Cho, S.W. Identification of amino acid residues responsible for different GTP preferences of human glutamate dehydrogenase isozymes (2008), Biochem. Biophys. Res. Commun., 368, 742-747.
[Hamelin 2007] Hamelin, M.; Mary, J.; Vostry, M.; Friguet, B.; Bakala, H. Glycation damage targets glutamate dehydrogenase in the rat liver mitochondrial matrix during aging (2007), FEBS J., 274, 5949-5961.
[Choi 2007a] Choi, M.M.; Kim, E.A.; Choi, S.Y.; Kim, T.U.; Cho, S.W.; Yang, S.J. Inhibitory properties of nerve-specific human glutamate dehydrogenase isozyme by chloroquine (2007), J. Biochem. Mol. Biol., 40, 1077-1082.
[Choi 2007b] Choi, M.M.; Kim, E.A.; Yang, S.J.; Choi, S.Y.; Cho, S.W.; Huh, J.W. Amino acid changes within antenna helix are responsible for different regulatory preferences of human glutamate dehydrogenase isozymes (2007), J. Biol. Chem., 282, 19510-19517.
[Kanavouras 2007] Kanavouras, K.; Mastorodemos, V.; Borompokas, N.; Spanaki, C.; Plaitakis, A. Properties and molecular evolution of human GLUD2 (neural and testicular tissue-specific) glutamate dehydrogenase (2007), J. Neurosci. Res., 85, 1101-1109.
[Carrigan 2008] Carrigan, J.B.; Engel, P.C. The structural basis of proteolytic activation of bovine glutamate dehydrogenase (2008), Protein Sci., 17, 1346-1353.
[Islam 2010] Islam, M.M.; Nautiyal, M.; Wynn, R.M.; Mobley, J.A.; Chuang, D.T.; Hutson, S.M. The branched chain amino acid (BCAA) metabolon: Interaction of glutamate dehydrogenase with the mitochondrial branched chain aminotransferase (BCATm) (2010), J. Biol. Chem., 285, 265-276.
[Kanavouras 2009] Kanavouras, K.; Borompokas, N.; Latsoudis, H.; Stagourakis, A.; Zaganas, I.; Plaitakis, A. Mutations in human GLUD2 glutamate dehydrogenase affecting basal activity and regulation (2009), J. Neurochem., 109 Suppl 1, 167-173.
[Zaganas 2009] Zaganas, I.; Kanavouras, K.; Mastorodemos, V.; Latsoudis, H.; Spanaki, C.; Plaitakis, A. The human GLUD2 glutamate dehydrogenase: localization and functional aspects (2009), Neurochem. Int., 55, 52-63.
[Umair 2012] Umair, S.; Knight, J.S.; Patchett, M.L.; Bland, R.J.; Simpson, H.V. Nucleotide allosteric regulation of the glutamate dehydrogenases of Teladorsagia circumcincta and Haemonchus contortus (2012), Comp. Biochem. Physiol. B, 161, 255-260.
[Treberg 2010] Treberg, J.R.; Brosnan, M.E.; Brosnan, J.T. The simultaneous determination of NAD(H) and NADP(H) utilization by glutamate dehydrogenase (2010), Mol. Cell. Biochem., 344, 253-259.
[Pajecka 2014] Pajecka, K.; Nielsen, C.W.; Hauge, A.; Zaganas, I.; Bak, L.K.; Schousboe, A.; Plaitakis, A.; Waagepetersen, H.S. Glutamate dehydrogenase isoforms with N-terminal (His)6- or FLAG-tag retain their kinetic properties and cellular localization (2014), Neurochem. Res., 39, 487-499 .
[Spanaki 2017] Spanaki, C.; Kotzamani, D.; Plaitakis, A. Widening spectrum of cellular and subcellular expression of human GLUD1 and GLUD2 glutamate dehydrogenases suggests novel functions (2017), Neurochem. Res., 42, 92-107 .
[Tomita 2019] Tomita, T.; Matsushita, H.; Yoshida, A.; Kosono, S.; Yoshida, M.; Kuzuyama, T.; Nishiyama, M. Glutamate dehydrogenase from Thermus thermophilus is activated by AMP and leucine as a complex with catalytically inactive adenine phosphoribosyltransferase homolog (2019), J. Bacteriol., 201, e00710-18 .
[Plaitakis 2017] Plaitakis, A.; Kalef-Ezra, E.; Kotzamani, D.; Zaganas, I.; Spanaki, C. The glutamate dehydrogenase pathway and its roles in cell and tissue biology in health and disease (2017), Biology, 6, 11 .
[Dimovasili 2021] Dimovasili, C.; Fadouloglou, V.E.; Kefala, A.; Providaki, M.; Kotsifaki, D.; Kanavouras, K.; Sarrou, I.; Plaitakis, A.; Zaganas, I.; Kokkinidis, M. Crystal structure of glutamate dehydrogenase 2, a positively selected novel human enzyme involved in brain biology and cancer pathophysiology (2021), J. Neurochem., 157, 802-815 .